# D-fructose-1,6-bisphosphate 1-phosphohydrolase
KEGG reaction R00762

Equation:
D-Fructose 1,6-bisphosphate + H2O <=> D-Fructose 6-phosphate + Orthophosphate

Compounds:
  H2O (C00001, H2O)
  Orthophosphate (C00009, H3PO4)
  D-Fructose 6-phosphate (C00085, C6H13O9P)
  D-Fructose 1,6-bisphosphate (C00354, C6H14O12P2)

Substrate-product pairs:
  D-Fructose 6-phosphate / D-Fructose 1,6-bisphosphate (RC00017)

Pathways:
  Glycolysis / Gluconeogenesis (map00010)
  Pentose phosphate pathway (map00030)
  Fructose and mannose metabolism (map00051)
  Methane metabolism (map00680)
  Carbon fixation by Calvin cycle (map00710)
  Metabolic pathways (map01100)
  Biosynthesis of secondary metabolites (map01110)
  Microbial metabolism in diverse environments (map01120)
  Carbon metabolism (map01200)

Modules:
  Gluconeogenesis, oxaloacetate => fructose-6P (M00003)
  Reductive pentose phosphate cycle (Calvin cycle) (M00165)
  Formaldehyde assimilation, xylulose monophosphate pathway (M00344)

Enzymes:
  fructose-bisphosphatase (EC 3.1.3.11)

Orthologs:
  fructose-1,6-bisphosphatase I / sedoheptulose-1,7-bisphosphatase (fbp-SEBP, K01086)
  fructose 1,6-bisphosphate aldolase/phosphatase (fbp, K01622)
  fructose-1,6-bisphosphatase II (glpX, K02446): E. coli yggF, glpX
  fructose-1,6-bisphosphatase I (FBP, fbp, K03841): human FBP1, FBP2; budding yeast FBP1; Arabidopsis FBP, HCEF1, AT5G64380; E. coli fbp
  fructose-1,6-bisphosphatase III (fbp3, K04041)
  fructose-1,6-bisphosphatase II / sedoheptulose-1,7-bisphosphatase (glpX-SEBP, K11532)
  fructose-bisphosphatase (gpm2, K28849)

Cross-references:
  RHEA: 11067
